Pathway figure: Molecular and Developmental Biology of Inorganic Nitrogen Nutrition
Paper: Molecular and Developmental Biology of Inorganic Nitrogen Nutrition. Nigel M. Crawford, et al. Arabidopsis Book. 2002;1:e0011. PMC3243300, F3

Caption: Schematic diagram showing the Moco synthesis pathway. Picture taken from ().
